Reaction: Unknown (MNXM1104963) + NADP(+) (MNXM5) + H2O (WATER) = cortisol (MNXM730404) + O2 (MNXM735438) + NADPH (MNXM738702)
Not balanced or not checked.

The same reaction in each source database:
- SABIO-RK: H+ + NADPH + O2 + Cortisol = Unknown + H2O + NADP+

Names: cholesterol 24-hydroxylase
EC numbers: 1.14.14.25 (cholesterol 24-hydroxylase)
Source identifiers: SABIO-RK 13209
MetaNetX MNXR131846
